hsa-miR-4516
Homo sapiens, miRTarBase

Content: experimentally tested microRNA to target interactions; genes are those of the organism named

Repressed targets with strong evidence (2):
- STAT3 (signal transducer and activator of transcription 3): Luciferase reporter assay, Microarray, qRT-PCR, Western blot (site GACUCCUUUCUCCC, CUUACUUCUCCC); PMID 24610393
- OTX1 (orthodenticle homeobox 1): Immunohistochemistry (IHC), In situ hybridization, Luciferase reporter assay, qRT-PCR, Western blotting (site CUGCCCUCUUCACAUCUUCUCCC); PMID 32549762

Weak evidence from HITS-CLIP, PMID 19536157 (6):
DPY19L4 HLA-DRB5 KIAA1958 PGM2L1 PRKCH SIPA1L1

Weak evidence from HITS-CLIP, PMID 23313552 (6):
HS2ST1, CAPZA1, MICOS10, EMP2, SLC10A6, SCARF1

Weak evidence from HITS-CLIP, PMID 23824327 (6):
- ABCC6 (ATP binding cassette subfamily C member 6)
- BACH2 (BACH transcriptional regulator 2)
- POU3F1 (POU class 3 homeobox 1)
- PTCD2 (pentatricopeptide repeat domain 2)
- SLF1 (SMC5/6 complex localization factor 1)
- SNRPD1 (small nuclear ribonucleoprotein D1 polypeptide)

Weak evidence from HITS-CLIP, PMID 27418678 (3):
NSL1, ZNF774, MAP2

Weak evidence from PAR-CLIP, PMID 20371350 (24):
- ASTN2 (astrotactin 2)
- BLTP3A (bridge-like lipid transfer protein family member 3A)
- CMTM4 (CKLF like MARVEL transmembrane domain containing 4)
- CRMP1 (collapsin response mediator protein 1)
- DCAF7 (DDB1 and CUL4 associated factor 7)
- EN2 (engrailed homeobox 2)
- FMNL3 (formin like 3)
- GPR173 (G protein-coupled receptor 173)
- IGFBP5 (insulin like growth factor binding protein 5)
- KPNA6 (karyopherin subunit alpha 6)
- LCE1B (late cornified envelope 1B)
- LRRC3C (leucine rich repeat containing 3C)
- LRRC58 (leucine rich repeat containing 58)
- NCAPH (non-SMC condensin I complex subunit H)
- NIBAN2 (niban apoptosis regulator 2)
- RAC3 (Rac family small GTPase 3)
- SAMD14 (sterile alpha motif domain containing 14)
- SCOC (short coiled-coil protein)
- SERTAD2 (SERTA domain containing 2)
- SET (SET nuclear proto-oncogene)
- SOX4 (SRY-box transcription factor 4)
- SULT1B1 (sulfotransferase family 1B member 1)
- TAF7 (TATA-box binding protein associated factor 7)
- TNFRSF21 (TNF receptor superfamily member 21)

Weak evidence from PAR-CLIP, PMID 21572407 (9):
- RBM38 (RNA binding motif protein 38)
- MAF (MAF bZIP transcription factor)
- LURAP1L (leucine rich adaptor protein 1 like)
- ORC4 (origin recognition complex subunit 4)
- HOXA3 (homeobox A3)
- OTUD7B (OTU deubiquitinase 7B)
- NKIRAS2 (NFKB inhibitor interacting Ras like 2)
- HNRNPU (heterogeneous nuclear ribonucleoprotein U)
- UBXN2A (UBX domain protein 2A)

Weak evidence from PAR-CLIP, PMID 22012620 (6):
- GFPT2 (glutamine--fructose-6-phosphate transaminase 2)
- MTARC1 (mitochondrial amidoxime reducing component 1)
- MTMR1 (myotubularin related protein 1)
- SIAH3 (siah E3 ubiquitin protein ligase family member 3)
- TRIM56 (tripartite motif containing 56)
- ZMYM1 (zinc finger MYM-type containing 1)

Weak evidence from PAR-CLIP, PMID 22100165 (12):
CCDC80, ELP6, FBXW11, GOLGA8H, GOLGA8J, GOLGA8M, HAL, KLF7, PLXNA2, SMYD2, TNFAIP1, ZNF84

Weak evidence from PAR-CLIP, PMID 22291592 (1):
- ELOVL6 (ELOVL fatty acid elongase 6)

Weak evidence from PAR-CLIP, PMID 23446348 (11):
- CCNT1 (cyclin T1)
- CDC14B (cell division cycle 14B)
- HMGN2 (high mobility group nucleosomal binding domain 2)
- MAP7D1 (MAP7 domain containing 1)
- MECP2 (methyl-CpG binding protein 2)
- PIM1 (Pim-1 proto-oncogene, serine/threonine kinase)
- REST (RE1 silencing transcription factor)
- SHISA9 (shisa family member 9)
- TBC1D13 (TBC1 domain family member 13)
- TMEM167A (transmembrane protein 167A)
- ZNF12 (zinc finger protein 12)

Weak evidence from PAR-CLIP, PMID 23592263 (74):
- TRMT9B (tRNA methyltransferase 9B (putative))
- SPATA6 (spermatogenesis associated 6)
- REXO2 (RNA exonuclease 2)
- GPIHBP1 (glycosylphosphatidylinositol anchored high density lipoprotein binding protein 1)
- SND1 (staphylococcal nuclease and tudor domain containing 1)
- LINC02691 (long independently transcribed non-coding RNA 2691)
- NXN (nucleoredoxin)
- UBE2G1 (ubiquitin conjugating enzyme E2 G1)
- HRK (harakiri, BCL2 interacting protein)
- TJP3 (tight junction protein 3)
- MBD4 (methyl-CpG binding domain 4, DNA glycosylase)
- CABLES1 (Cdk5 and Abl enzyme substrate 1)
- SLC4A2 (solute carrier family 4 member 2)
- TRAF6 (TNF receptor associated factor 6)
- SLC7A5 (solute carrier family 7 member 5)
- FXR2 (FMR1 autosomal homolog 2)
- RPRM (reprimo, TP53 dependent G2 arrest mediator homolog)
- SLC25A36 (solute carrier family 25 member 36)
- CANX (calnexin)
- PIM2 (Pim-2 proto-oncogene, serine/threonine kinase)
- TRIB3 (tribbles pseudokinase 3)
- TMEM63A (transmembrane protein 63A)
- KDM5C (lysine demethylase 5C)
- KCND1 (potassium voltage-gated channel subfamily D member 1)
- M6PR (mannose-6-phosphate receptor, cation dependent)
- LRRC20 (leucine rich repeat containing 20)
- GMFB (glia maturation factor beta)
- COL5A1 (collagen type V alpha 1 chain)
- PTGR3 (prostaglandin reductase 3)
- DNAJC10 (DnaJ heat shock protein family (Hsp40) member C10)
- SACK1H (scaffolding CK1 anchoring protein H)
- LRIG2 (leucine rich repeats and immunoglobulin like domains 2)
- RASL10B (RAS like family 10 member B)
- CDC42SE1 (CDC42 small effector 1)
- YARS1 (tyrosyl-tRNA synthetase 1)
- TNPO2 (transportin 2)
- USP36 (ubiquitin specific peptidase 36)
- ZFP91 (ZFP91 zinc finger protein, atypical E3 ubiquitin ligase)
- MAPK13 (mitogen-activated protein kinase 13)
- SUMO1 (small ubiquitin like modifier 1)
- CCND2 (cyclin D2)
- TBL1XR1 (TBL1X/Y related 1)
- TPM2 (tropomyosin 2)
- FSTL4 (follistatin like 4)
- NUFIP2 (nuclear FMR1 interacting protein 2)
- PDE4DIP (phosphodiesterase 4D interacting protein)
- CHAC1 (ChaC glutathione specific gamma-glutamylcyclotransferase 1)
- SNORC (secondary ossification center associated regulator of chondrocyte maturation)
- NID1 (nidogen 1)
- GIGYF1 (GRB10 interacting GYF protein 1)
- DAZAP2 (DAZ associated protein 2)
- ZNF34 (zinc finger protein 34)
- AHCYL2 (adenosylhomocysteinase like 2)
- MTHFSD (methenyltetrahydrofolate synthetase domain containing)
- TP53 (tumor protein p53)
- GATA6 (GATA binding protein 6)
- RAB2B (RAB2B, member RAS oncogene family)
- CES2 (carboxylesterase 2)
- CDKN1A (cyclin dependent kinase inhibitor 1A)
- GPR137C (G protein-coupled receptor 137C)
- CCL16 (C-C motif chemokine ligand 16)
- POTED (POTE ankyrin domain family member D)
- MYL12A (myosin light chain 12A)
- SEMA3F (semaphorin 3F)
- SYT7 (synaptotagmin 7)
- SPOPL (speckle type BTB/POZ protein like)
- PTPN14 (protein tyrosine phosphatase non-receptor type 14)
- SAMD10 (sterile alpha motif domain containing 10)
- NAT9 (N-acetyltransferase 9)
- PSMD11 (proteasome 26S subunit, non-ATPase 11)
- SOD2 (superoxide dismutase 2)
- IDH3A (isocitrate dehydrogenase (NAD(+)) 3 catalytic subunit alpha)
- TAF12 (TATA-box binding protein associated factor 12)
- ALKBH5 (alkB homolog 5, RNA demethylase)

Weak evidence from PAR-CLIP, PMID 24398324 (1):
SLC2A1

Weak evidence from PAR-CLIP, PMID 26701625 (29):
- ALDH9A1 (aldehyde dehydrogenase 9 family member A1)
- ANKRD52 (ankyrin repeat domain 52)
- APLP2 (amyloid beta precursor like protein 2)
- BCL9L (BCL9 like)
- CEBPB (CCAAT enhancer binding protein beta)
- FOXO6 (forkhead box O6)
- GATA2 (GATA binding protein 2)
- HSP90B1 (heat shock protein 90 beta family member 1)
- IFNLR1 (interferon lambda receptor 1)
- ING4 (inhibitor of growth family member 4)
- KCNH2 (potassium voltage-gated channel subfamily H member 2)
- KCNK5 (potassium two pore domain channel subfamily K member 5)
- LIMK1 (LIM domain kinase 1)
- NAB2 (NGFI-A binding protein 2)
- NFIC (nuclear factor I C)
- NLGN2 (neuroligin 2)
- PABPN1 (poly(A) binding protein nuclear 1)
- PALD1 (phosphatase domain containing paladin 1)
- PHC2 (polyhomeotic homolog 2)
- PTPA (protein phosphatase 2 phosphatase activator)
- RBM23 (RNA binding motif protein 23)
- SBNO1 (strawberry notch homolog 1)
- SENP2 (SUMO specific peptidase 2)
- SETDB1 (SET domain bifurcated histone lysine methyltransferase 1)
- SFN (stratifin)
- SPRY4 (sprouty RTK signaling antagonist 4)
- SPRYD3 (SPRY domain containing 3)
- TOR4A (torsin family 4 member A)
- YWHAZ (tyrosine 3-monooxygenase/tryptophan 5-monooxygenase activation protein zeta)

Weak evidence from PAR-CLIP, PMID 27292025 (16):
AGAP9, AIG1, CLSTN2, DUSP9, EIF5AL1, FUS, GRK4, KDELR1, LZIC, MNT, NF2, NUDCD2, OCLN, P2RY10, WNT8B, ZFAND5
